Glutathione Metabolism in Plants under Stress: Beyond Reactive Oxygen Species Detoxification
Glutathione Metabolism in Plants under Stress: Beyond Reactive Oxygen Species Detoxification. Sonia Dorion, et al. Metabolites. 2021 Sep;11(9):641. PMC8464934, F2

Glutathione synthesis and degradation pathways in Arabidopsis. Arrows indicate metabolic fluxes and inter-compartment transport. Metabolites are in black, and enzymes in blue. Known transporters are circled. A question mark indicates that experimental evidence is incomplete. GSH is synthesized in the chloroplast by the enzymes GSH1 and GSH2 from Glu, Cys and Gly. The reaction catalyzed by GSH2 also occurs in the cytosol. Degradation of GSH is catalyzed by the enzymes GGCT, AtLAP1 and 5-OPase in the cytosol. This sequence of reactions recycles the amino acids used in GSH synthesis. Degradation of GSSG occurs in the apoplast by GGT1, GGT2 and a dipeptidase still uncharacterized. This pathway also recycles Glu, Cys and Gly, which can be taken up by the cell and serve in GSH re-synthesis. GGT4 catalyzes the partial degradation of the glutathione moiety of GS conjugates in the vacuole. GSH pools are also present in mitochondria, ER and peroxisomes (not represented in the figure). The heatmap recapitulates the main regulatory features discussed in the text (regulation at the gene and enzyme levels). Green: positive effect; grey: no effect or not discussed. MeJa, methyl jasmonate.

Text mining of the figure suggests these Homo sapiens genes: GGT1, GGCT, CD2
